Pathway figure: New Insight into the Effects of Metformin on Diabetic Retinopathy, Aging and Cancer: Nonapoptotic Cell Death, Immunosuppression, and Effects beyond the AMPK Pathway
Paper: New Insight into the Effects of Metformin on Diabetic Retinopathy, Aging and Cancer: Nonapoptotic Cell Death, Immunosuppression, and Effects beyond the AMPK Pathway. Sheng-Kai Hsu, et al. Int J Mol Sci. 2021 Sep;22(17):9453. PMC8430477, F6
Automatic matches of the figure's words to Homo sapiens gene names (unchecked): CDH2, HNF4G, CXCL12, CXCR4, MTOR, FBXL14, CDH1
Automatic matches of the figure's words to Mus musculus gene names (unchecked): Cdh2, Hnf4g, Cxcl12, Cxcr4, Mtor, Fbxl14, Cdh1

Caption: Metformin and its role in suppressing metastasis.
